Memantine
KEGG compound C13736

Properties
- Formula: C12H21N
- Exact mass: 179.1674
- Mol weight: 179.30

Comment
- Same as: D08174

Cross-references
- CAS: 19982-08-2
- PubChem: 586325
- PDB-CCD: 377[PDBj]
- NIKKAJI: J13.646H
